folate transformations I

Organism: Saccharomyces cerevisiae S288C
Source: YeastPathways SGD 22.5

Identifier: PWY-2201
Pathway class: Folate Transformations
Linked pathways: tetrahydropteroyl mono-L-glutamate -> superpathway of tetrahydrofolate biosynthesis and salvage

Steps:
1. a 5,10-methylenetetrahydrofolate + 2 reduced ferredoxin [iron-sulfur] cluster + 2 H+ => a 5-methyltetrahydrofolate + 2 oxidized ferredoxin [iron-sulfur] cluster (EC 1.5.7.1; RXN-5061)
   no enzyme is linked to this step in the database
   follows step 8
2. glycine + a tetrahydrofolate + NAD+ => a 5,10-methylenetetrahydrofolate + ammonium + CO2 + NADH (EC 1.4.1.27; GCVMULTI-RXN)
   enzyme: glycine cleavage system, encoded by GCV3 (YAL044C) + GCV1 (YDR019C) + GCV2 (YMR189W) + LPD1 (YFL018C)
   follows step 4
3. a 5,10-methylenetetrahydrofolate + H+ + NADH => a 5-methyltetrahydrofolate + NAD+ (EC 1.5.1.20; 1.5.1.20-RXN)
   no enzyme is linked to this step in the database
   follows step 8
4. H+ + dimethyl sulfide + a 5-methyltetrahydrofolate => a tetrahydrofolate + trimethyl sulfonium (EC 2.1.1.19; 2.1.1.19-RXN)
   no enzyme is linked to this step in the database
   follows step 1
5. L-homocysteine + a 5-methyltetrahydrofolate => L-methionine + a tetrahydrofolate (EC 2.1.1.13; HOMOCYSMETB12-RXN)
   no enzyme is linked to this step in the database
   follows step 1, 3
6. a tetrahydrofolate + ATP + formate => an N10-formyltetrahydrofolate + ADP + phosphate (EC 6.3.4.3; FORMATETHFLIG-RXN)
   enzyme: formate—tetrahydrofolate ligase, encoded by MIS1 (YBR084W), ADE3 (YGR204W)
   enzyme: formate—tetrahydrofolate ligase, encoded by ADE3 (YGR204W); evidence: PMID 1916088
   follows step 4
7. an N10-formyltetrahydrofolate + H2O => a tetrahydrofolate + formate + H+ (EC 3.5.1.10; FORMYLTHFDEFORMYL-RXN)
   no enzyme is linked to this step in the database
8. L-serine + a tetrahydrofolate <=> glycine + a 5,10-methylenetetrahydrofolate + H2O (EC 2.1.2.1; GLYOHMETRANS-RXN)
   enzyme: glycine hydroxymethyltransferase, encoded by SHM1 (YBR263W); evidence: experimental, PMID 8132653
   enzyme: serine hydroxymethyltransferase, encoded by SHM2 (YLR058C); evidence: experimental, PMID 8132653
   follows step 4
9. a 5,10-methylenetetrahydrofolate + NAD+ => a 5,10-methenyltetrahydrofolate + NADH (EC 1.5.1.15; 1.5.1.15-RXN)
   enzyme: NAD-dependent 5,10-methylenetetrahydrafolate dehydrogenase, encoded by MTD1 (YKR080W); evidence: PMID 8608153
10. a 5,10-methylenetetrahydrofolate + NADP+ <=> a 5,10-methenyltetrahydrofolate + NADPH (EC 1.5.1.5; METHYLENETHFDEHYDROG-NADP-RXN)
   enzyme: methylenetetrahydrofolate dehydrogenase (NADP+), encoded by MIS1 (YBR084W), ADE3 (YGR204W)
   follows step 8
11. a (6S)-5-formyltetrahydrofolate + ATP => a 5,10-methenyltetrahydrofolate + ADP + phosphate (EC 6.3.3.2; 5-FORMYL-THF-CYCLO-LIGASE-RXN)
   enzyme: 5-formyltetrahydrofolate cyclo-ligase, encoded by FAU1 (YER183C); Km a (6S)-5-formyltetrahydrofolate 33 µM, ATP 43 µM; evidence: experimental, PMID 11923304
   follows step 9
12. an N10-formyltetrahydrofolate + H+ <=> a 5,10-methenyltetrahydrofolate + H2O (EC 3.5.4.9; METHENYLTHFCYCLOHYDRO-RXN)
   enzyme: trifunctional formate-tetrahydrofolate ligase/methenyltetrahydrofolate cyclohydrolase/methylenetetrahydrofolate dehydrogenase, encoded by ADE3 (YGR204W)
   enzyme: methenyltetrahydrofolate cyclohydrolase, encoded by MIS1 (YBR084W)
   follows step 6

Genes (12): GCV3, GCV1, GCV2, LPD1, MIS1, ADE3, SHM1, SHM2, MTD1, FAU1, MET13, MET12
